Signaling Molecules: Hydrogen Sulfide and Polysulfide
Signaling Molecules: Hydrogen Sulfide and Polysulfide. Hideo Kimura. Antioxid Redox Signal. 2015 Feb 10;22(5):362-376. PMC4307032, F3

Synergistic effect of H2S and NO on vascular smooth muscle relaxation. The 3MST/CAT pathway mainly produces H2S in the endothelium, while CSE produces H2S in smooth muscles. There is a synergistic effect of H2S on vascular smooth muscle relaxation with NO, which is produced by NOS from arginine. NOS, nitric oxide synthetase.
